Vulture-specific genetic change in immune system
The first whole genome and transcriptome of the cinereous vulture reveals adaptation in the gastric and immune defense systems and possible convergent evolution between the Old and New World vultures. Oksung Chung, et al. Genome Biol. 2015;16:215. PMC4618389, Fig. 1

Vulture-specific genetic change in immune system. Genes with vulture-specific amino acid changes (TNFAIP3, CARD9, TRAF6, MAP3K8, and TBK1) are shown in red (cinereous vulture) and blue (turkey vulture) rectangles. Upregulated gene in the cinereous vulture (TAB2) is shown in yellow rectangle. A positively selected gene (LY96) in the turkey vulture is shown in a light blue rectangle. The pathway was drawn according to KEGG pathway (NOD-like receptor and Toll-like receptor signaling pathways). The solid lines indicate direct relationships between enzymes and metabolites. The dashed lines indicate that more than one step is involved in a process

Automatic matches of the figure's words to Homo sapiens gene names (unchecked): NOD1, NOD2, LBP, CD14, IRF7
